Published model iRS1597: Chlorocyclohexane and chlorobenzene degradation
Organism: Arabidopsis thaliana
5 reactions and 3 genes.
The model file names no subsystems; reactions are grouped by the subsystem or pathway that their identifiers have in BiGG, VMH, KEGG or MetaCyc, so a group may be only a fragment of its pathway.

- NAD+ + 2,5-Dichloro-2,5-cyclohexadiene-1,4-diol <-> NADH + H+ + 2,5-Dichlorohydroquinone in the cytoplasm. 2,5-dichloro-2,5-cyclohexadiene-1,4-diol:NAD+ oxidoreductase, encoded by AT1G75280.
- NAD+ + 3,6-Dichloro-cis-1,2-dihydroxycyclohexa-3,5-diene <-> NADH + H+ + 3,6-Dichlorocatechol in the cytoplasm. R05397_c, encoded by AT1G75280.
- H2O + cis-2-Chloro-4-carboxymethylenebut-2-en-1,4-olide <-> H+ + 2-Chloromaleylacetate in the cytoplasm. R05511_c, encoded by AT2G32520.
- H2O + trans-4-Carboxymethylenebut-2-en-4-olide <-> H+ + 2-Maleylacetate in the cytoplasm. 4-carboxymethylenebut-2-en-4-olide lactonohydrolase, encoded by AT2G32520.
- NADPH + Oxygen + H+ + p-Benzenediol <-> H2O + NADP+ + Benzene-1,2,4-triol in the cytoplasm. phenol,NADPH:oxygen oxidoreductase (2-hydroxylating), encoded by YUC3.